Target: NELL2
Organism: Homo sapiens
Identifier: Q99435
Protein name: Protein kinase C-binding protein NELL2

Regulation collected from pathway and interaction resources:
HNF4A (Hepatocyte nuclear factor 4-alpha) acts on NELL2 [SPIKE; PMID 18163890]
Signalling regulators without a cited paper, each activates NELL2: TGFB1 [Wang]
E2F1 (Transcription factor E2F1) induces transcription of NELL2 [ExTRI, NTNU.Curated, PAZAR, Pavlidis2021, TRRUST, DoRothEA confidence A; PMID 23829315]
FOXP3 (Forkhead box protein P3) regulates transcription of NELL2 [HTRIdb; PMID 20554955]
Transcription factors without a cited paper, each regulates transcription of NELL2: HNF4A [TFe, DoRothEA confidence A]
Binding partners, no direction known: ATN1 [HPRD, SPIKE; PMID 16713569]; GFI1B [HPRD, Lit-BM-17, SPIKE; PMID 16713569]

Intercellular roles and location: ecm, extracellular, intracellular, ligand, secreted